Organism: Bacillus anthracis

Sub-pathway: heme A from heme O
Step 1 of 1: Heme A synthase, gene ctaA (BA_4156), UniProt Q81MT7, EC 1.17.99.9
  Fe(II)-heme o + 2 A + H2O => Fe(II)-heme a + 2 AH2 [RHEA:63388]
  Cofactors: heme b
  Location: Cell membrane; Multi-pass membrane protein
  Evidence for the pathway: by sequence model

Pathway: heme A biosynthesis (porphyrin-containing compound metabolism) in Bacillus anthracis.
